MNXR96417: Production of 3-hydroxybytyryl carnitinec

Reaction: (R)-carnitine (MNXM1105737) + (3R)-3-hydroxybutanoyl-CoA (MNXM1364140) = 3-hydroxybutyrylcarnitine (MNXM163668) + CoA (MNXM727276)
Mass and charge balanced.
Compounds:
- (R)-carnitine (MNXM1105737; chebi:16347), C7H15NO3, charge 0, SMILES C[N+](C)(C)C[C@H](O)CC(=O)[O-]
- (3R)-3-hydroxybutanoyl-CoA (MNXM1364140; chebi:57315), C25H38N7O18P3S, charge -4, SMILES C[C@@H](O)CC(=O)SCCNC(=O)CCNC(=O)[C@H](O)C(C)(C)COP(=O)([O-])OP(=O)([O-])OC[C@H]1O[C@@H](N2C=NC3=C2N=CN=C3N)[C@H](O)[C@@H]1OP(=O)([O-])[O-]
- 3-hydroxybutyrylcarnitine (MNXM163668; chebi:72995), C11H21NO5, charge 0, SMILES CC(O)CC(=O)OC(CC(=O)[O-])C[N+](C)(C)C
- CoA (MNXM727276; chebi:57287), C21H32N7O16P3S, charge -4, SMILES CC(C)(COP(=O)([O-])OP(=O)([O-])OC[C@H]1O[C@@H](N2C=NC3=C2N=CN=C3N)[C@H](O)[C@@H]1OP(=O)([O-])[O-])[C@@H](O)C(=O)NCCC(=O)NCCS

The same reaction in each source database:
- BiGG C4OHc (Production of 3-hydroxybytyryl carnitinec): Coenzyme A + 3-hydroxy butyryl carnitine = L-Carnitine + (R)-3-Hydroxybutyryl-CoA
